Tlr3 (MGI:MGI:2156367)
Organism: Mus musculus
Type: Gene Ontology causal activity model

Annotated activities:
- Tlr3 acts causally upstream of or within defense response to virus [genetic interaction: PMID 18250457]
- Tlr3 acts causally upstream of or within positive regulation of chemokine production [mutant phenotype: PMID 12855817]
- Tlr3 acts causally upstream of or within positive regulation of type I interferon production [direct assay: PMID 18207576]
- Tlr3 acts causally upstream of or within response to exogenous dsRNA (occurs in macrophage) [mutant phenotype: PMID 12855817]
- Tlr3 acts causally upstream of or within positive regulation of canonical NF-kappaB signal transduction [direct assay: PMID 19734906]
- Tlr3 acts causally upstream of or within positive regulation of interleukin-6 production [direct assay, mutant phenotype: PMID 17008311, PMID 18261938]
- Tlr3 acts causally upstream of or within toll-like receptor 3 signaling pathway [sequence orthology: PMID 28970238]
- Tlr3 acts causally upstream of or within cellular response to exogenous dsRNA (occurs in cellular_component; occurs in macrophage) [direct assay: PMID 28970238]
- Tlr3 acts causally upstream of or within response to virus [mutant phenotype: PMID 14993594]
- Tlr3 acts causally upstream of or within regulation of dendritic cell cytokine production [direct assay: PMID 19047410]
- Tlr3 acts causally upstream of or within positive regulation of tumor necrosis factor production [mutant phenotype: PMID 17008311]
- Tlr3 acts causally upstream of or within positive regulation of type III interferon production [direct assay: PMID 18207576]
- Tlr3 acts causally upstream of or within positive regulation of JNK cascade [direct assay: PMID 16260493]
- Tlr3 acts causally upstream of or within defense response [mutant phenotype: PMID 11607032]
- Tlr3 acts causally upstream of or within response to exogenous dsRNA [sequence orthology: PMID 21266579]
- Tlr3 has pattern recognition receptor activity; part of positive regulation of canonical NF-kappaB signal transduction [direct assay, genetic interaction, mutant phenotype: PMID 12855817, PMID 16260493]